Pathway figure: Developing a CRISPR‐assisted base‐editing system for genome engineering of Pseudomonas chlororaphis
Paper: Developing a CRISPR‐assisted base‐editing system for genome engineering of Pseudomonas chlororaphis . Sheng‐Jie Yue, et al. Microb Biotechnol. 2022 Sep;15(9):2324-2336. PMC9437888, F2
Automatic matches of the figure's words to Homo sapiens gene names (unchecked): HPD, GCG, TG

Caption: Inactivation of the hmgA gene of P. chlororaphis GP72 by CRISPR‐assisted base editing.A. Overview of the homogentisate pathway in P. chlororaphis GP72. The three main metabolic blocks involved in biosynthesis and degradation of homogentisate are identified with different colour shadings. Grey arrowheads indicate further biochemical steps, both upstream and downstream. PEP, phosphoenolpyruvate; E4P, erythrose 4‐phosphate; DAHP, 3‐deoxy‐D‐arabinoheptulosonate 7‐phosphate; CHA, chorismate and TYR, L‐tyrosine.B. Phenotypes of hmgA inactivation mutants (indicated with an asterisk, *) and alignment of the targeted 20‐nt sequence in hmgA mutants obtained by base editing. The wild‐type hmgA locus is shown as the double‐stranded DNA sequence in the P. chlororaphis GP72 chromosome. The three bases indicated with grey boxes represent codons encoding amino acids, and the three bases highlighted in green identify the nearest PAM sequence (i.e. NGG). The C residue in the non‐template strand, shown in red, is a candidate site for engineering a STOP codon (i.e. CAG→TAG). Actual hmgA loci after base editing illustrate the sequencing results of selected hmgA* strains, and bases labelled in red in each line pinpoint the occurrence of a C → T mutation. Numbers on the left indicate the occurrence of different types of mutations relative to the number of individual clones selected for sequencing; red, mutations leading to the intended premature STOP codon; blue, mutations leading to non‐terminating codons; and black, no mutation. The light blue numbers below the sequence alignment represent the position of the N 20 region targeted in the hmgA gene. Inactivation efficiency (in red, bold face) was defined as the proportion of mutants with premature STOP codons relative to the number of all clones selected for sequencing. Base‐editing efficiency (in blue, bold face) was calculated as the proportion of strains with any type of mutation relative to the number of sequenced clones.
